A lipid-related gene of Saccharomyces cerevisiae S288c (LIPID MAPS Proteome Database).

EC Number: 3.1.3.16;
Catalytic Activity: [a protein]-serine/threonine phosphate + H(2)O = [a protein]-serine/threonine + phosphate.
Cofactor: Name=Mn(2+); Xref=ChEBI:CHEBI:29035; Evidence={ECO:0000250}; Note=Binds 2 manganese ions per subunit. {ECO:0000250};
Cofactor: Name=Mn(2+); Xref=ChEBI:CHEBI:29035; Evidence= ; Note=Binds 2 manganese ions per subunit. ;
Function: Phosphatase involved in the regulation of protein synthesis. Affects translational accuracy.
Similarity: Belongs to the PPP phosphatase family. PP-Z subfamily
Similarity: Belongs to the PPP phosphatase family. PP-Z subfamily. {ECO:0000305}.
KEGG pathways: Meiosis - yeast; mRNA surveillance pathway
GO function: cofactor binding (IEA); magnesium-dependent protein serine/threonine phosphatase activity (IEA); metal ion binding (IEA); phosphoprotein phosphatase activity (IDA); protein serine/threonine phosphatase activity (ISS)
GO process: negative regulation of pheromone-dependent signal transduction involved in conjugation with cellular fusion (IMP); protein dephosphorylation (IDA)
Domains: Calcineurin-like phosphoesterase domain, apaH type; Metallo-dependent phosphatase-like; PPPtase_PPZ; Serine/threonine-specific protein phosphatase/bis(5-nucleosyl)-tetraphosphatase

This is PPQ1, Ppq1p (Saccharomyces cerevisiae S288c).